Candidate Homo sapiens genes, from OCR of the figure and alias matching: PCSK1, PKD2, TP53

Caption: Distinct pathways enriched in diet and drug gene expression signatures found anti-correlated with diseases. The first two components from PCA accounted for 55.8% of the total variance. Colors denote two classes of administrations: diet (red) and drug (blue). Arrows denote representative variables (pathways) with a relative contribution ranked in the top 30 to either of the principal components and are labeled with pathway names.
Paper: Designing Dietary Recommendations Using System Level Interactomics Analysis and Network-Based Inference. Tingting Zheng, et al. Front Physiol. 2017;8:753. PMC5625024, F5
Pathway figure: Distinct pathways enriched in diet and drug gene expression signatures found anti-correlated with diseases
